Hydrolyzable Tannins
organism not stated, Comparative Toxicogenomics Database, MeSH D047348

Hydrolyzable Tannins results in decreased activity of:
- PARG (PMID 18693296)
